MyD88 signal pathway
The Effects of TLR Activation on T-Cell Development and Differentiation. Bo Jin, et al. Clin Dev Immunol. 2012;2012:836485. PMC3376488, F5

MyD88 signal pathway. MyD88 is the universal adaptor of all the identified TLRs except TLR3. In this figure, TLR1/TLR2 is used to illustrate the MyD88 signal pathway. TLR1/TLR2 uses triacryl lipopeptide as the ligand to recruit MyD88 via its cytoplasmic TIR domain. MyD88 interacts with DD to associate with IRAK4. IRAK4 then phosphorates IRAK1 and IRAK2 activates TRAF6. TRAF6 induces the synthesis of polyubiquitin chains that links TRAF6, NEMO, IRAK1 and TAB2, 3, 4. The ubiquitination of TAB2/3/4 in association with TAB1 activates TAK1. This induces phosphorylation of IKK complex resulting in the dissociation of IκB and NF-κB. NF-κB then translocates into nucleus to induce the gene transcription of proinflammatory cytokines. TAK1 also activates JNK and p38 which induce AP1 activation. MyD88 and TRAF6 both activate IRF5 and induce proinflammatory cytokines. This activation is inhibited by IRF4. TRAF6 also interacts with TRAF3 and then recruits TBK1 to activate IRF3 and IFN-β production. TRAF3 alternatively induces the anti-inflammatory cytokine IL-10.

Automatic matches of the figure's words to Homo sapiens gene names (unchecked): TLR2, MAL, IRAK4, IRF5, IRF4, IRF3, TRAF6, TAB1, TAB2, TAB3, ATF2, TNF, MYD88
